Search TCDB: (Transporter Classification Database)
==================================================

(?)
Home
Contents
Superfamilies
TC-System
HELP
TCDB is operated by the
Saier Lab Bioinformatics Group
View All Superfamilies
8.A.56
-
The Wntless Protein (Wls) Family